Kuepfer2005 - Genome-scale metabolic network of Saccharomyces cerevisiae (iLL672) (BioModels MODEL1507180066)

Kuepfer2005 - Genome-scale metabolic network of Saccharomyces cerevisiae (iLL672)

This model is described in the article:

Kuepfer L, Sauer U, Blank LM.
Genome Res. 2005 Oct; 15(10): 1421-1430

Abstract:

The roles of duplicate genes and their contribution to the phenomenon of enzyme dispensability are a central issue in molecular and genome evolution. A comprehensive classification of the mechanisms that may have led to their preservation, however, is currently lacking. In a systems biology approach, we classify here back-up, regulatory, and gene dosage functions for the 105 duplicate gene families of Saccharomyces cerevisiae metabolism. The key tool was the reconciled genome-scale metabolic model iLL672, which was based on the older iFF708. Computational predictions of all metabolic gene knockouts were validated with the experimentally determined phenotypes of the entire singleton yeast library of 4658 mutants under five environmental conditions. iLL672 correctly identified 96%-98% and 73%-80% of the viable and lethal singleton phenotypes, respectively. Functional roles for each duplicate family were identified by integrating the iLL672-predicted in silico duplicate knockout phenotypes, genome-scale carbon-flux distributions, singleton mutant phenotypes, and network topology analysis. The results provide no evidence for a particular dominant function that maintains duplicate genes in the genome. In particular, the back-up function is not favored by evolutionary selection because duplicates do not occur more frequently in essential reactions than singleton genes. Instead of a prevailing role, multigene-encoded enzymes cover different functions. Thus, at least for metabolism, persistence of the paralog fraction in the genome can be better explained with an array of different, often overlapping functional roles.

To the extent possible under law, all copyright and related or neighbouring rights to this encoded model have been dedicated to the public domain worldwide. Please refer to CC0 Public Domain Dedication for more information.
Publication: Metabolic functions of duplicate genes in Saccharomyces cerevisiae. | Kuepfer L, Uwe Sauer, Lars M Blank | Genome research , 10/ 2005 , Volume 15 , Issue 10 , pages: 1421-1430 , PubMed ID: 16204195

Format: SBML (L3V1)

Annotations: is (1 statement); BioModels Database MODEL1507180066; hasProperty (1 statement); Mathematical Modelling Ontology Constraint-based model